One subsystem of Published model iRS1563, a genome-scale metabolic model of Zea mays: 1 reaction and 24 genes.
The model file names no subsystems; reactions are grouped by the subsystem or pathway that their identifiers have in BiGG, VMH, KEGG or MetaCyc, so a group may be only a fragment of its pathway.

1. ATP:Sedoheptulose 7-phosphate 1-phosphotransferase
   ATP + Sedoheptulose 7-phosphate <=> ADP + 2 H+ + Sedoheptulose 1,7-bisphosphate  (cytoplasm)
   Genes: (LOC100501810 [GRMZM2G062151] or AC209987.4_FG002 [AC209987_DOT_4_FG002] or LOC103635008 [GRMZM2G075161] or LOC100194166 [GRMZM2G159353] or LOC100194166 [GRMZM2G159353] or LOC103636404 [GRMZM2G470442] or LOC103635008 [GRMZM2G075161] or LOC100384722 [GRMZM2G143235] or LOC100194166 [GRMZM2G159353] or LOC100194166 [GRMZM2G159353] or LOC100194166 [GRMZM2G159353] or LOC100194166 [GRMZM2G159353] or LOC100194166 [GRMZM2G159353] or LOC100194166 [GRMZM2G159353] or LOC100194166 [GRMZM2G159353] or LOC100194166 [GRMZM2G159353] or LOC100194166 [GRMZM2G159353] or LOC100194166 [GRMZM2G159353] or LOC100194166 [GRMZM2G159353] or LOC100194166 [GRMZM2G159353] or LOC100194166 [GRMZM2G159353] or LOC100194166 [GRMZM2G159353] or LOC100194166 [GRMZM2G159353] or LOC100193331 [GRMZM2G103773] or LOC100194166 [GRMZM2G159353] or LOC100281654 [GRMZM2G140915] or LOC100194166 [GRMZM2G159353] or LOC100194166 [GRMZM2G159353] or LOC100194166 [GRMZM2G159353] or GRMZM2G058925 or LOC100280087 [GRMZM2G015542] or LOC103635008 [GRMZM2G075161] or LOC103638801 [GRMZM2G013956] or LOC103638801 [GRMZM2G013956] or LOC103632819 [GRMZM2G431288] or GRMZM2G013357 or GRMZM2G013357 or GRMZM2G013357 or GRMZM2G013357 or GRMZM2G013357 or GRMZM2G013357 or GRMZM2G013357 or GRMZM2G013357 or GRMZM2G013357 or LOC100193602 [GRMZM2G057086] or LOC100193602 [GRMZM2G057086] or LOC100272666 [GRMZM2G012391] or LOC100126887 [GRMZM2G167986] or LOC100501739 [GRMZM2G013082] or LOC103635008 [GRMZM2G075161] or LOC103635008 [GRMZM2G075161] or LOC100194166 [GRMZM2G159353] or LOC100194166 [GRMZM2G159353] or LOC100194166 [GRMZM2G159353] or LOC100194166 [GRMZM2G159353] or GRMZM2G013357 or LOC100193331 [GRMZM2G103773] or LOC103635008 [GRMZM2G075161] or LOC100273063 [GRMZM2G070109] or GRMZM2G013357 or LOC100194166 [GRMZM2G159353] or LOC100273463 [GRMZM2G350020]) or AC205536.3_FG003 [AC205536_DOT_3_FG003] or LOC100191305 [GRMZM2G004161] or LOC103646156 [GRMZM2G078373] or AC210173.4_FG005 [AC210173_DOT_4_FG005] or LOC100384722 [GRMZM2G143235] or LOC100193331 [GRMZM2G103773] or GRMZM2G012966

Subsystem: sedoheptulose bisphosphate bypass